Curated chemical-gene interactions, Comparative Toxicogenomics Database
Organism: Homo sapiens

Interactions in context:
- the compound inhibits the reaction [UGT2B7 protein results in increased chemical synthesis of aldosterone 18-glucuronide] (PMID 19740398)
- the compound inhibits the reaction [UGT2B7 protein results in increased glucuronidation of Aldosterone] (PMID 19740398)

Compound: cicloprofen (MeSH C025618)
